5F-CUMYL-PICA
Homo sapiens, Comparative Toxicogenomics Database, MeSH C000632170

5F-CUMYL-PICA results in increased activity of protein:
- CNR1, CNR2 (PMID 29549157)

Interactions in context:
- 5F-CUMYL-PICA binds to and results in increased activity of CNR1 protein (PMID 29963207)
- 5F-CUMYL-PICA inhibits the reaction [Rimonabant binds to CNR1 protein] (PMID 29549157)
- 5F-CUMYL-PICA promotes the reaction [Guanosine 5'-O-(3-Thiotriphosphate) binds to CNR1 protein] (PMID 29549157)
- 5F-CUMYL-PICA binds to and results in increased activity of CNR2 protein (PMID 29963207)
- 5F-CUMYL-PICA inhibits the reaction [3-(2-hydroxy-4-(1,1-dimethylheptyl)phenyl)-4-(3-hydroxypropyl)cyclohexanol binds to CNR2 protein] (PMID 29549157)
- 5F-CUMYL-PICA promotes the reaction [Guanosine 5'-O-(3-Thiotriphosphate) binds to CNR2 protein] (PMID 29549157)

Effects on cell and tissue processes:
- [5F-CUMYL-PICA results in increased activity of CNR1 protein] inhibits the reaction [Colforsin results in increased cAMP biosynthetic process], in CHO Cells (PMID 29549157)
- [5F-CUMYL-PICA results in increased activity of CNR1 protein] inhibits the reaction [[Colforsin results in increased cAMP biosynthetic process] which results in increased abundance of Cyclic AMP], in CHO Cells (PMID 29549157)
